CUP9 (SGD:S000006098)
GO-CAM causal activity model. Organism: Saccharomyces cerevisiae S288C.

Annotated activities:
- CUP9 has RNA polymerase II cis-regulatory region sequence-specific DNA binding [direct assay: PMID 9427760]
- CUP9 has RNA polymerase II-specific DNA-binding transcription factor binding; input CYC8 [physical interaction: PMID 18708352]
- CUP9 acts in negative regulation of transcription by RNA polymerase II (part of negative regulation of dipeptide transport) [mutant phenotype: PMID 18708352]
- CUP9 acts in negative regulation of transcription by RNA polymerase II (part of negative regulation of oligopeptide transport) [mutant phenotype: PMID 17005992]
- CUP9 has sequence-specific DNA binding [high throughput direct assay: PMID 19158363]
Other statements:
- CUP9 (located in nucleus) [curator inference: PMID 9427760]